Graphic summary of the regulation of memory T cell response by mTOR and Stat3
T follicular helper and memory cell responses and the mTOR pathway in murine heart transplantation. Aini Xie, et al. J Heart Lung Transplant. ;39(2):134-144. PMC6981023, F6

A, mTOR forms two complexes: mTOR complex 1 (mTORC1) and mTOR complex 2(mTORC2). Rapamycin promotes memory CD8+ T-cell generation through inhibiting mTORC1, increasing fatty acid oxidation (FAO), and enhancing Eomes expression. B, IL-21/IL-10–Stat3 pathway promotes memory CD8+ T-cell development through sustaining the expression of BCL-6, SOCS3, and Eomes. C, Ablation of both mTOR (eliminates mTORC1 and mTORC2) and Stat3 abrogates memory T (Tmem) response in transplantation.

Possible Homo sapiens genes, matched automatically to the figure's text: CD28, STAT3, HIF1A, SOCS3, BCL6, EOMES
